Pathway: coenzyme F420 biosynthesis
Organism: Thermobaculum terrenum (strain ATCC BAA-798 / CCMEE 7001 / YNP1)

Class: Cofactor biosynthesis

Member: Phosphoenolpyruvate guanylyltransferase, gene fbiD (Tter_1863), UniProt D1CDA4, EC 2.7.7.105
  phosphoenolpyruvate + GTP + H(+) = enolpyruvoyl-2-diphospho-5'-guanosine + diphosphate [RHEA:30519]
  Function: Guanylyltransferase that catalyzes the activation of phosphoenolpyruvate (PEP) as enolpyruvoyl-2-diphospho-5'-guanosine, via the condensation of PEP with GTP. It is involved in the biosynthesis of coenzyme F420, a hydride carrier cofactor.
  Evidence for the pathway: by sequence model
